Reaction: N-acetyl-alpha-D-galactosaminyl-diphospho-ditrans,octacis-undecaprenol (MNXM1094356) + UDP-N-acetyl-alpha-D-glucosamine (MNXM1104529) + 2 UDP-alpha-D-galactose (MNXM1104754) + UDP-alpha-D-glucose (MNXM1364019) = Periplasmic O antigen group O:38 repeat unit on undecaprenyl diphosphate carrier (MNXM1094364) + 4 UDP (MNXM1102128)
Not balanced or not checked.

The same reaction in each source database:
- BiGG: 4 UDP C9H11N2O12P2 + Periplasmic O antigen group O:38 repeat unit on undecaprenyl diphosphate carrier = UDP-N-acetyl-D-glucosamine + UDPglucose + 2 UDPgalactose + N-acetyl-alpha-D-galactosaminyl-diphospho-ditrans,octacis-undecaprenol

Names: Lumped glycosyltransferase reactions group O:38: acetyl-glucosaminyltransferase, glucosyltransferase, galactosyltransferase

Source identifiers: BiGG GTLOA38
MetaNetX MNXR157935
